lipoyl-dependent peroxiredoxin
Rhea reaction RHEA:62636

Enzyme classification: EC 1.11.1.28, lipoyl-dependent peroxiredoxin
Equation: N(6)-[(R)-dihydrolipoyl]-L-lysyl-[lipoyl-carrier protein] + a hydroperoxide = N(6)-[(R)-lipoyl]-L-lysyl-[lipoyl-carrier protein] + an alcohol + H2O
Participants:
- N(6)-[(R)-dihydrolipoyl]-L-lysyl-[lipoyl-carrier protein]: GENERIC:16355; reactive part N(6)-[(R)-dihydrolipoyl]-L-lysine residue (CHEBI:83100)
- a hydroperoxide [peroxol]: CHEBI:35924; formula HO2R, charge 0; SMILES *OO
- N(6)-[(R)-lipoyl]-L-lysyl-[lipoyl-carrier protein]: GENERIC:10502; reactive part N(6)-[(R)-lipoyl]-L-lysine residue (CHEBI:83099)
- an alcohol [alcohol]: CHEBI:30879; formula HOR, charge 0; SMILES *O
- H2O [water]: CHEBI:15377; formula H2O, charge 0; SMILES O
Reaction SMILES (left to right): *N[C@@H](CCCCNC(=O)CCCC[C@@H](S)CCS)C(*)=O.*OO>>*N[C@@H](CCCCNC(=O)CCCC[C@@H]1CCSS1)C(*)=O.*O.[H]O[H]
Status: approved, chemically balanced.
Gene Ontology function: GO:0160319 lipoyl-dependent peroxiredoxin activity
Cross-references: MetaCyc RXN-20690

Enzymes curated in Swiss-Prot (62 proteins, 59 organisms):
- Mycobacterium tuberculosis (strain ATCC 25618 / H37Rv): ahpD, Alkyl hydroperoxide reductase AhpD (P9WQB5; by sequence model); ahpC, Alkyl hydroperoxide reductase C (P9WQB7; experimental; PMID:12084012, PMID:14871480)
- Acidobacterium capsulatum (strain ATCC 51196 / DSM 11244 / BCRC 80197 / JCM 7670 / NBRC 15755 / NCIMB 13165 / 161): ahpD, Alkyl hydroperoxide reductase AhpD (C1F4K1; by sequence model)
- Anaeromyxobacter dehalogenans (strain 2CP-C): ahpD, Alkyl hydroperoxide reductase AhpD (Q2IMQ8; by sequence model)
- Anaeromyxobacter dehalogenans (strain ATCC BAA-258 / DSM 21875 / 2CP-1): ahpD, Alkyl hydroperoxide reductase AhpD (B8J9Z2; by sequence model)
- Anaeromyxobacter sp. (strain Fw109-5): ahpD, Alkyl hydroperoxide reductase AhpD (A7HCA3; by sequence model)
- Anaeromyxobacter sp. (strain K): ahpD, Alkyl hydroperoxide reductase AhpD (B4UA87; by sequence model)
- Azorhizobium caulinodans (strain ATCC 43989 / DSM 5975 / JCM 20966 / LMG 6465 / NBRC 14845 / NCIMB 13405 / ORS 571): ahpD, Alkyl hydroperoxide reductase AhpD (A8HQP5; by sequence model)
- Beijerinckia indica subsp. indica (strain ATCC 9039 / DSM 1715 / NCIMB 8712): ahpD, Alkyl hydroperoxide reductase AhpD (B2IHZ4; by sequence model)
- Bradyrhizobium diazoefficiens (strain JCM 10833 / BCRC 13528 / IAM 13628 / NBRC 14792 / USDA 110): ahpD, Alkyl hydroperoxide reductase AhpD (Q9ANL0; by sequence model)
- Bradyrhizobium sp. (strain BTAi1 / ATCC BAA-1182): ahpD, Alkyl hydroperoxide reductase AhpD (A5ENR3; by sequence model)
- Bradyrhizobium sp. (strain ORS 278): ahpD, Alkyl hydroperoxide reductase AhpD (A4YYT0; by sequence model)
- Brucella abortus (strain 2308): ahpD, Alkyl hydroperoxide reductase AhpD (Q2YKW2; by sequence model)
- Brucella abortus (strain S19): ahpD, Alkyl hydroperoxide reductase AhpD (B2SAW2; by sequence model)
- Brucella abortus biovar 1 (strain 9-941): ahpD, Alkyl hydroperoxide reductase AhpD (Q578J2; by sequence model)
- Brucella anthropi (strain ATCC 49188 / DSM 6882 / CCUG 24695 / JCM 21032 / LMG 3331 / NBRC 15819 / NCTC 12168 / Alc 37) (Ochrobactrum anthropi): ahpD, Alkyl hydroperoxide reductase AhpD (A6X5N3; by sequence model)
- Brucella canis (strain ATCC 23365 / NCTC 10854 / RM-666): ahpD, Alkyl hydroperoxide reductase AhpD (A9MBZ4; by sequence model)
- Brucella melitensis biotype 1 (strain ATCC 23456 / CCUG 17765 / NCTC 10094 / 16M): ahpD, Alkyl hydroperoxide reductase AhpD (Q8YCF2; by sequence model)
- Brucella suis (strain ATCC 23445 / NCTC 10510): ahpD, Alkyl hydroperoxide reductase AhpD (A9WZ04; by sequence model)
- Brucella suis biovar 1 (strain 1330): ahpD, Alkyl hydroperoxide reductase AhpD (Q8FVW4; by sequence model)
- Caulobacter vibrioides (strain ATCC 19089 / CIP 103742 / CB 15) (Caulobacter crescentus): ahpD, Alkyl hydroperoxide reductase AhpD (Q9A268; by sequence model)
- Caulobacter vibrioides (strain NA1000 / CB15N) (Caulobacter crescentus): ahpD, Alkyl hydroperoxide reductase AhpD (B8GVX4; by sequence model)
- Corynebacterium aurimucosum (strain ATCC 700975 / DSM 44827 / CIP 107346 / CN-1) (Corynebacterium nigricans): ahpD, Alkyl hydroperoxide reductase AhpD (C3PGV9; by sequence model)
- Corynebacterium diphtheriae (strain ATCC 700971 / NCTC 13129 / Biotype gravis): ahpD, Alkyl hydroperoxide reductase AhpD (Q6NGT4; by sequence model)
- Corynebacterium kroppenstedtii (strain DSM 44385 / JCM 11950 / CIP 105744 / CCUG 35717): ahpD, Alkyl hydroperoxide reductase AhpD (C4LJ26; by sequence model)
- Coxiella burnetii (strain CbuG_Q212) (Coxiella burnetii (strain Q212)): ahpD, Alkyl hydroperoxide reductase AhpD (B6IZ19; by sequence model)
- Coxiella burnetii (strain Dugway 5J108-111): ahpD, Alkyl hydroperoxide reductase AhpD (A9KBI4; by sequence model)
- Coxiella burnetii (strain RSA 331 / Henzerling II): ahpD, Alkyl hydroperoxide reductase AhpD (A9N917; by sequence model)
- Coxiella burnetii (strain RSA 493 / Nine Mile phase I): ahpD, Alkyl hydroperoxide reductase AhpD (Q83BM5; by sequence model)
- Frankia alni (strain DSM 45986 / CECT 9034 / ACN14a): ahpD, Alkyl hydroperoxide reductase AhpD (Q0RH96; by sequence model)
- Gluconacetobacter diazotrophicus (strain ATCC 49037 / DSM 5601 / CCUG 37298 / CIP 103539 / LMG 7603 / PAl5): ahpD, Alkyl hydroperoxide reductase AhpD (A9H8D2; by sequence model)
- Granulibacter bethesdensis (strain ATCC BAA-1260 / CGDNIH1): ahpD, Alkyl hydroperoxide reductase AhpD (Q0BUC5; by sequence model)
- Hyphomonas neptunium (strain ATCC 15444): ahpD, Alkyl hydroperoxide reductase AhpD (Q0BXT2; by sequence model)
- Koribacter versatilis (strain Ellin345): ahpD, Alkyl hydroperoxide reductase AhpD (Q1IJ49; by sequence model)
- Maricaulis maris (strain MCS10) (Caulobacter maris): ahpD, Alkyl hydroperoxide reductase AhpD (Q0AKM4; by sequence model)
- Methylobacterium sp. (strain 4-46): ahpD, Alkyl hydroperoxide reductase AhpD (B0UAJ8; by sequence model)
- Methylocella silvestris (strain DSM 15510 / CIP 108128 / LMG 27833 / NCIMB 13906 / BL2): ahpD, Alkyl hydroperoxide reductase AhpD (B8EJZ2; by sequence model)
- Mycobacterium avium (strain 104): ahpD, Alkyl hydroperoxide reductase AhpD (A0QGI9; by sequence model)
- Mycobacterium bovis (strain ATCC BAA-935 / AF2122/97): ahpD, Alkyl hydroperoxide reductase AhpD (P0A5N5; by sequence model)
- Mycobacterium bovis (strain BCG / Pasteur 1173P2): ahpD, Alkyl hydroperoxide reductase AhpD (A1KLC4; by sequence model)
- Mycobacterium bovis (strain BCG / Tokyo 172 / ATCC 35737 / TMC 1019): ahpD, Alkyl hydroperoxide reductase AhpD (C1AQZ5; by sequence model)
- Mycobacterium marinum (strain ATCC BAA-535 / M): ahpD, Alkyl hydroperoxide reductase AhpD (B2HD59; by sequence model)
- Mycobacterium tuberculosis (strain ATCC 25177 / H37Ra): ahpD, Alkyl hydroperoxide reductase AhpD (A5U5C5; by sequence model)
- Mycobacterium tuberculosis (strain CDC 1551 / Oshkosh): ahpD, Alkyl hydroperoxide reductase AhpD (P9WQB4; by sequence model); ahpC, Alkyl hydroperoxide reductase C (P9WQB6; by similarity)
- Mycobacterium ulcerans (strain Agy99): ahpD, Alkyl hydroperoxide reductase AhpD (A0PSD4; by sequence model)
- Mycobacteroides abscessus (strain ATCC 19977 / DSM 44196 / CCUG 20993 / CIP 104536 / JCM 13569 / NCTC 13031 / TMC 1543 / L948) (Mycobacterium abscessus): ahpD, Alkyl hydroperoxide reductase AhpD (B1MJX0; by sequence model)
- Mycolicibacterium paratuberculosis (strain ATCC BAA-968 / K-10) (Mycobacterium paratuberculosis): ahpD, Alkyl hydroperoxide reductase AhpD (Q73ZL4; by sequence model)
- Mycolicibacterium smegmatis (strain ATCC 700084 / mc(2)155) (Mycobacterium smegmatis): MSMEG_4891, Alkyl hydroperoxide reductase C (A0R1V9; by similarity); ahpD, Alkyl hydroperoxide reductase AhpD (Q50441; by sequence model)
- Nocardia farcinica (strain IFM 10152): ahpD, Alkyl hydroperoxide reductase AhpD (Q5YT53; by sequence model)
- Parafrankia sp. (strain EAN1pec): ahpD, Alkyl hydroperoxide reductase AhpD (A8L1J2; by sequence model)
- Rhizorhabdus wittichii (strain DSM 6014 / CCUG 31198 / JCM 15750 / NBRC 105917 / EY 4224 / RW1) (Sphingomonas wittichii): ahpD, Alkyl hydroperoxide reductase AhpD (A5VCB6; by sequence model)
- Rhodococcus erythropolis (strain PR4 / NBRC 100887): ahpD, Alkyl hydroperoxide reductase AhpD (C0ZYQ9; by sequence model)
- Rhodopseudomonas palustris (strain BisA53): ahpD, Alkyl hydroperoxide reductase AhpD (Q07I00; by sequence model)
- Rhodopseudomonas palustris (strain BisB18): ahpD, Alkyl hydroperoxide reductase AhpD (Q20Y19; by sequence model)
- Rhodospirillum centenum (strain ATCC 51521 / SW): ahpD, Alkyl hydroperoxide reductase AhpD (B6IQZ3; by sequence model)
- Solibacter usitatus (strain Ellin6076): ahpD, Alkyl hydroperoxide reductase AhpD (Q02BZ5; by sequence model)
- Streptomyces avermitilis (strain ATCC 31267 / DSM 46492 / JCM 5070 / NBRC 14893 / NCIMB 12804 / NRRL 8165 / MA-4680): ahpD, Alkyl hydroperoxide reductase AhpD (Q82IC5; by sequence model)
- Streptomyces coelicolor (strain ATCC BAA-471 / A3(2) / M145): ahpD, Alkyl hydroperoxide reductase AhpD (Q7AKI6; by sequence model)
- Streptomyces griseus subsp. griseus (strain JCM 4626 / CBS 651.72 / NBRC 13350 / KCC S-0626 / ISP 5235): ahpD, Alkyl hydroperoxide reductase AhpD (B1W2G7; by sequence model)
- Streptomyces viridosporus: ahpD, Alkyl hydroperoxide reductase AhpD (Q9X5V1; by sequence model)

Literature: PMID:10766746, PMID:20463026, PMID:15178486, PMID:12517450, PMID:12761216, PMID:16368957
